Pathway: riboflavin biosynthesis
Organism: Colwellia psychrerythraea (strain 34H / ATCC BAA-681) (Vibrio psychroerythus)

Class: Cofactor biosynthesis

Sub-pathway: 5-amino-6-(D-ribitylamino)uracil from GTP
Step 1 of 4: GTP cyclohydrolase-2, gene ribA (CPS_4061), UniProt Q47WV5, EC 3.5.4.25
  GTP + 4 H2O = 2,5-diamino-6-hydroxy-4-(5-phosphoribosylamino)-pyrimidine + formate + 2 phosphate + 3 H(+) [RHEA:23704]
  Cofactors: Zn(2+)
  Function: Catalyzes the conversion of GTP to 2,5-diamino-6-ribosylamino-4(3H)-pyrimidinone 5'-phosphate (DARP), formate and pyrophosphate.
  Evidence for the pathway: by sequence model

Sub-pathway: riboflavin from 2-hydroxy-3-oxobutyl phosphate and 5-amino-6-(D-ribitylamino)uracil
Step 1 of 2: 6,7-dimethyl-8-ribityllumazine synthase, gene ribH (CPS_1531), UniProt Q485J2, EC 2.5.1.78
  (2S)-2-hydroxy-3-oxobutyl phosphate + 5-amino-6-(D-ribitylamino)uracil = 6,7-dimethyl-8-(1-D-ribityl)lumazine + phosphate + 2 H2O + H(+) [RHEA:26152]
  Evidence for the pathway: by sequence model
